iIS312_Amastigote: Biomass and maintenance functions
Organism: Trypanosoma cruzi Dm28c
1 reaction.

reaction | equation | compartment | EC | gene rule | PMID
BIOMASS_t_cruzi | 1.241 3-Phospho-D-glycerate + 2.097 Acetyl-CoA + 1.236 2-Oxoglutarate + 0.4281 L-Alanine + 0.2557 L-Arginine + 0.0932 L-Asparagine + 0.1728 L-Aspartate + 35.115 ATP C10H12N5O13P3 + 0.0672 L-Cysteine + 0.397 D-Erythrose 4-phosphate + 0.0565 Ergosterol + 0.428 Glyceraldehyde 3-phosphate + 0.712 Beta D glucose 6 phosphate C6H11O9P + 0.1458 L-Glutamine + 0.2134 L-Glutamate + 0.2297 Glycine + 0.1023 GMP + 33.475 H2O + 0.096 L-Histidine + 0.106 L-Isoleucine + 0.3271 L-Leucine + 0.1184 L-Lysine + 0.0804 L-Methionine + 3.015 NAD+ + 14.405 NADPH + 8.066 Ammonium + 1.785 Oxaloacetate + 0.642 Phosphoenolpyruvate + 0.1049 L-Phenylalanine + 0.2059 L-Proline + 2.994 Pyruvate + 0.445 Alpha-D-Ribose 5-phosphate + 0.3193 L-Serine + 0.2134 L-Threonine + 0.0593 UMP + 0.255 L-Valine -> 35.115 ADP C10H12N5O10P2 + 2.852 CO2 + 2.097 CoA + 33.475 H+ + 3.015 NADH + 14.405 NADP+ + 33.475 Phosphate | cytosol | - | - | -